Purine and Pyrimidine Biosynthesis in Klebsiella pneumoniae subsp. pneumoniae MGH 78578
Subsystem of iYL1228, a genome-scale metabolic model of Klebsiella pneumoniae subsp. pneumoniae MGH 78578. It holds 24 reactions and 22 genes.

- 5-amino-1-(5-phospho-D-ribosyl)imidazole-4-carboxylate ⇌ 5-phosphoribosyl-5-carboxyaminoimidazole in the cytosol. Phosphoribosylaminoimidazole carboxylase (mutase rxn) (EC 5.4.99.18), encoded by purE.
- L-Aspartate + Carbamoyl phosphate → N-Carbamoyl-L-aspartate + H+ + Phosphate in the cytosol. Aspartate carbamoyltransferase (EC 2.1.3.2), encoded by pyrB and pyrI.
- (S)-Dihydroorotate + H2O ⇌ N-Carbamoyl-L-aspartate + H+ in the cytosol. Dihydroorotase (EC 3.5.2.3), encoded by pyrC.
- ATP C10H12N5O13P3 + L-Glutamine + H2O + UTP C9H11N2O15P3 → ADP C10H12N5O10P2 + CTP C9H12N3O14P3 + L-Glutamate + 2 H+ + Phosphate in the cytosol. CTP synthase (glutamine) (EC 6.3.4.2), encoded by pyrG.
- (S)-Dihydroorotate + Ubiquinone-8 → Orotate C5H3N2O4 + Ubiquinol-8 in the cytosol. Dihydoorotic acid dehydrogenase (quinone8), encoded by pyrD.
- Orotidine 5'-phosphate + Diphosphate ⇌ Orotate C5H3N2O4 + 5-Phospho-alpha-D-ribose 1-diphosphate in the cytosol. Orotate phosphoribosyltransferase (EC 2.4.2.10), encoded by pyrE.
- L-Glutamine + H2O + 5-Phospho-alpha-D-ribose 1-diphosphate → L-Glutamate + Diphosphate + 5-Phospho-beta-D-ribosylamine in the cytosol. Glutamine phosphoribosyldiphosphate amidotransferase (EC 2.4.2.14), encoded by purF.
- ATP C10H12N5O13P3 + Glycine + 5-Phospho-beta-D-ribosylamine ⇌ ADP C10H12N5O10P2 + N1-(5-Phospho-D-ribosyl)glycinamide + H+ + Phosphate in the cytosol. Phosphoribosylglycinamide synthase (EC 6.3.4.13), encoded by purD.
- 10-Formyltetrahydrofolate + N1-(5-Phospho-D-ribosyl)glycinamide ⇌ N2-Formyl-N1-(5-phospho-D-ribosyl)glycinamide + H+ + 5,6,7,8-Tetrahydrofolate in the cytosol. Phosphoribosylglycinamide formyltransferase (EC 2.1.2.2), encoded by purN.
- ATP C10H12N5O13P3 + N2-Formyl-N1-(5-phospho-D-ribosyl)glycinamide + L-Glutamine + H2O → ADP C10H12N5O10P2 + 2-(Formamido)-N1-(5-phospho-D-ribosyl)acetamidine + L-Glutamate + H+ + Phosphate in the cytosol. Phosphoribosylformylglycinamidine synthase (EC 6.3.5.3), encoded by purL.
- ATP C10H12N5O13P3 + 2-(Formamido)-N1-(5-phospho-D-ribosyl)acetamidine → ADP C10H12N5O10P2 + 5-amino-1-(5-phospho-D-ribosyl)imidazole + 2 H+ + Phosphate in the cytosol. Phosphoribosylaminoimidazole synthase (EC 6.3.3.1), encoded by purM.
- 5-amino-1-(5-phospho-D-ribosyl)imidazole + ATP C10H12N5O13P3 + Bicarbonate → 5-phosphoribosyl-5-carboxyaminoimidazole + ADP C10H12N5O10P2 + H+ + Phosphate in the cytosol. Phosphoribosylaminoimidazole carboxylase (EC 6.3.4.18), encoded by purK.
- 10-Formyltetrahydrofolate + 5-Amino-1-(5-Phospho-D-ribosyl)imidazole-4-carboxamide ⇌ 5-Formamido-1-(5-phospho-D-ribosyl)imidazole-4-carboxamide + 5,6,7,8-Tetrahydrofolate in the cytosol. Phosphoribosylaminoimidazolecarboxamide formyltransferase (EC 2.1.2.3), encoded by purH.
- H2O + IMP C10H11N4O8P ⇌ 5-Formamido-1-(5-phospho-D-ribosyl)imidazole-4-carboxamide in the cytosol. IMP cyclohydrolase (EC 2.1.2.3, 3.5.4.10), encoded by purH.
- ATP C10H12N5O13P3 + Formate + N1-(5-Phospho-D-ribosyl)glycinamide → ADP C10H12N5O10P2 + N2-Formyl-N1-(5-phospho-D-ribosyl)glycinamide + H+ + Phosphate in the cytosol. GAR transformylase-T (EC 2.1.2.-), encoded by purT.
- (S)-Dihydroorotate + Menaquinone 8 → Menaquinol 8 + Orotate C5H3N2O4 in the cytosol. Dihydroorotic acid (menaquinone-8), encoded by pyrD.
- H+ + Orotidine 5'-phosphate → CO2 + UMP C9H11N2O9P in the cytosol. Orotidine-5'-phosphate decarboxylase (EC 4.1.1.23), encoded by pyrF.
- 5-amino-1-(5-phospho-D-ribosyl)imidazole-4-carboxylate + L-Aspartate + ATP C10H12N5O13P3 ⇌ (S)-2-[5-Amino-1-(5-phospho-D-ribosyl)imidazole-4-carboxamido]succinate + ADP C10H12N5O10P2 + H+ + Phosphate in the cytosol. Phosphoribosylaminoimidazolesuccinocarboxamide synthase (EC 6.3.2.6), encoded by purC.
- (S)-2-[5-Amino-1-(5-phospho-D-ribosyl)imidazole-4-carboxamido]succinate ⇌ 5-Amino-1-(5-Phospho-D-ribosyl)imidazole-4-carboxamide + Fumarate in the cytosol. Adenylosuccinate lyase (EC 4.3.2.2), encoded by purB.
- N6-(1,2-Dicarboxyethyl)-AMP ⇌ AMP C10H12N5O7P + Fumarate in the cytosol. Adenylsuccinate lyase (EC 4.3.2.2), encoded by purB.
- L-Aspartate + GTP C10H12N5O14P3 + IMP C10H11N4O8P → N6-(1,2-Dicarboxyethyl)-AMP + GDP C10H12N5O11P2 + 2 H+ + Phosphate in the cytosol. Adenylosuccinate synthase (EC 6.3.4.4), encoded by purA.
- GMP C10H12N5O8P + 2 H+ + Nicotinamide adenine dinucleotide phosphate - reduced → IMP C10H11N4O8P + Nicotinamide adenine dinucleotide phosphate + Ammonium in the cytosol. GMP reductase (EC 1.7.1.7), encoded by guaC.
- H2O + IMP C10H11N4O8P + Nicotinamide adenine dinucleotide → H+ + Nicotinamide adenine dinucleotide - reduced + Xanthosine 5'-phosphate in the cytosol. IMP dehydrogenase (EC 1.1.1.205), encoded by guaB.
- ATP C10H12N5O13P3 + L-Glutamine + H2O + Xanthosine 5'-phosphate → AMP C10H12N5O7P + L-Glutamate + GMP C10H12N5O8P + 2 H+ + Diphosphate in the cytosol. GMP synthase (EC 6.3.5.2), encoded by guaA.

Genes: purB, purA, purH, purK, purE, pyrB, pyrI, pyrG, pyrD, pyrC, purN, purT, purF, guaC, guaA, guaB, pyrF, pyrE, purD, purM, purC, purL